Dimethylamines
Electrophorus electricus, Comparative Toxicogenomics Database, MeSH D004123

Dimethylamines analog results in decreased activity of protein:
- ACHE (PMID 29457667)
